Data on one enzyme class from the literature (BRENDA)
Reaction: Cleavage at paired basic residues in certain prohormones, either between them, or on the carboxyl side

Natural substrates and products:
- the enzyme is highly specific for mono- and dibasic residues of prohormones, overview; Bos taurus [Loh 2004]
- beta-lipotropin + H2O -> ?; Bos taurus [Loh 2004]
- pro-enkephalin + H2O -> ?; Bos taurus [Loh 2004]
- pro-insulin + H2O -> insulin chain A + insulin chain B (cleavage of a Lys-Arg-/- and Arg-Arg-/- bonds); Bos taurus [Loh 2004]
- pro-neuropeptide Y + H2O -> ?; Bos taurus [Loh 2004]
- Pro-opiomelanocortin + H2O -> ? (may function as a pro-opiomelanocortin processing enzyme in the pituitary intermediate lobe); Bos taurus [Loh 1985]
- Pro-opiomelanocortin + H2O -> ? (physiological role of PC1 and PC2 as distinct proprotein convertases acting alone or together to produce a set of tissue-specific maturation products in the brain and in the peripheral tissues); Mus musculus [Benjannet 1991]
- pro-opiomelanocortin + H2O -> opiomelanocortin + pro-sequence of opiomelanocortin; Bos taurus [Cawley 2016]
- pro-opiomelanocortin + H2O -> opiomelanocortin + pro-sequence of opiomelanocortin (hormone activation); Bos taurus [Loh 2004]
- pro-vasopressin + H2O -> neurophysin + glycopeptide (cleavage at a monobasic residue); Bos taurus [Loh 2004]
- pro-vasopressin + H2O -> vasopressin + pro-sequence of vasopressin (cleavage of a Lys-Arg-/- bond); Bos taurus [Loh 2004]

Substrates and products:
- not: Lys-Lys-Arg-Arg residues in ACTH1-39; Bos taurus [Loh 1985]
- poorly cleaved: benzyloxycarbonyl-Val-Lys-Lys-Arg 4-methoxy-2-naphthylamide; Bos taurus [Loh 1985]
- the enzyme is highly specific for mono- and dibasic residues of prohormones; Bos taurus [Loh 2004]
- Human beta-lipotropin + H2O -> ? (cleavage at two of the three pairs of basic residues of human beta-lipotropin, at Lys37-Lys38 and Lys57-Arg58, but not at Lys86-Lys87, the cleavage at Lys57-Arg58 occurs primarily between these basic residues; product: at enzyme concentration of 20 ng/0.1 ml: gamma-lipotropin + a beta-melanotropin linked to beta-endorphin intermediate + beta-endorpin, at enzyme concentration of 40 ng/0.1 ml: complete cleavage to yield beta-endorphin + beta-melanotrophin); Bos taurus [Loh 1986]
- Human beta-lipotropin + H2O -> ? (product: beta-endorphin(1-31) + beta-endorphin(1-29) + beta-endorphin(1-28) + gamma-lipotropin + beta-melanocyte-stimulating hormone); Saccharomyces cerevisiae, Saccharomyces cerevisiae BJ 3501 [Azaryan 1993]
- NH2-terminal pro-opiomelanocortin1-77 + H2O -> Lys-gamma3-melanotropin + NH2-terminal pro-opiomelanocortin1-49; Saccharomyces cerevisiae, Saccharomyces cerevisiae BJ 3501 [Azaryan 1993]
- NH2-terminal pro-opiomelanocortin1-77 + H2O -> Lys-gamma3-melanotropin + NH2-terminal pro-opiomelanocortin1-49 (O-linked glycosylation at Thr45 greatly inhibits the ability to cleave the Arg49-Lys50 bond); Rattus norvegicus, Bos taurus [Loh 1995]
- NH2-terminal pro-opiomelanocortin1-77 + H2O -> Lys-gamma3-melanotropin + NH2-terminal pro-opiomelanocortin1-49 (preferential cleavage between Arg49-Lys50); Bos taurus [Loh 1995]
- NH2-terminal pro-opiomelanocortin1-77 + H2O -> Lys-gamma3-melanotropin + NH2-terminal pro-opiomelanocortin1-49 (preferential cleavage between Arg49-Lys50; product: + gamma-melanotropin, minor product); Bos taurus [Estivariz 1989]
- Pro-insulin + H2O -> Insulin A-chain + insulin B-chain; Bos taurus [Parish 1986]
- Pro-insulin + H2O -> Insulin A-chain + insulin B-chain (product: enzyme cleaves pro-insulin at the Lys-Arg pair to yield the A chain of insulin and at the Arg-Arg pair to yield the B-chain and the A-chain linked to C-chain (A-C) intermediate); Bos taurus [Loh 1985]
- Pro-opiomelanocortin + H2O -> Adrenocorticotropin + beta-lipotropin; Bos taurus, Rattus norvegicus, Saccharomyces cerevisiae, Saccharomyces cerevisiae BJ 3501 [Loh 1986, Estivariz 1989, Loh 1995, Parish 1986, Azaryan 1993, Loh 1988]
- Pro-opiomelanocortin + H2O -> Adrenocorticotropin + beta-lipotropin (cleaves the peptide bonds either between the Lys and Arg or on the carboxyl side of the Arg at Lys-Arg pairs of pro-opiomelanocortin; product: + beta-endorphin + MW 16000 NH2-terminal glycopeptide); Bos taurus [Loh 1985]
- Pro-opiomelanocortin + H2O -> Adrenocorticotropin + beta-lipotropin (cleaves the peptide bonds either between the Lys and Arg or on the carboxyl side of the Arg at Lys-Arg pairs of pro-opiomelanocortin; product: ACTH of MW 21000-23000, 13000 and 4500); Bos taurus [Loh 1985]
- Pro-opiomelanocortin + H2O -> Adrenocorticotropin + beta-lipotropin (product: + alpha-melanotropin MW 16000 + NH2-terminal glycopeptide + an endorphin-related peptide); Rattus norvegicus [Loh 1982]
- Pro-opiomelanocortin + H2O -> Adrenocorticotropin + beta-lipotropin (product: ACTH of MW 21000 and 13000); Rattus norvegicus [Loh 1982]
- Pro-opiomelanocortin + H2O -> Adrenocorticotropin + beta-lipotropin (product: PC1: corticotropin + beta-lipotropin); Mus musculus [Benjannet 1991]
- Pro-opiomelanocortin + H2O -> Adrenocorticotropin + beta-lipotropin (product: PC2 cleaves at the five pairs of basic residues, PC1 cleaves two of them preferentially); Mus musculus [Benjannet 1991]
- Pro-opiomelanocortin + H2O -> Adrenocorticotropin + beta-lipotropin (product: PC2: beta-endorphin + an N-terminally extended corticotropin containing the joining peptide + either alpha-melanotropin or desacetyl-alpha-melanotropin); Mus musculus [Benjannet 1991]
- Pro-opiomelanocortin + H2O -> Adrenocorticotropin + beta-lipotropin (product: a 27000 and 22000 Da band detected by anti-N-proopiomelanocortin immunoblots and to 26000 Da, 22000 Da and 14000 DA bands that are immunoreactive with anti-beta-lipotropin); Bos taurus [Azaryan 1995]
- pro-opiomelanocortin + H2O -> opiomelanocortin + pro-sequence of opiomelanocortin; Bos taurus [Loh 2004]
- Provasopressin + H2O -> Arginine vasopressin-Gly10-Lys11-Arg12; Bos taurus [Loh 1988]
- Provasopressin + H2O -> Arginine vasopressin-Gly10-Lys11-Arg12 (cleavage occurs primarily on the carboxyl side of the arginine in the pair of Lys-Arg basic residues separating the vasopressin peptide from the neurophysin moiety in the precursor; product: major product); Bos taurus [Parish 1986]
- Provasopressin + H2O -> Arginine vasopressin-Gly10-Lys11-Arg12 (human vasopressin prohormone; product: major product); Bos taurus [Parish 1986]
- Small synthetic peptides with paired basic residues + H2O -> ?; Bos taurus, Saccharomyces cerevisiae, Saccharomyces cerevisiae BJ 3501 [Loh 1985, Azaryan 1993]

Metals and ions:
- Ca2+ (1.4fold); Saccharomyces cerevisiae [Azaryan 1993]
- Ca2+ (5 mM, stimulates); Bos taurus, Saccharomyces cerevisiae [Estivariz 1989, Azaryan 1993]
- Ca2+ (stimulates, dependent on the substrate); Bos taurus [Loh 2004]

Activators (+):
- DTT (1 mM, stimulates 1.3fold); Saccharomyces cerevisiae [Azaryan 1993]

Inhibitors (-):
- chloroquine; EDTA; Nalpha-p-tosyl-L-lysine chloromethylketone hydrochloride; not: diisopropyl fluorophosphate; Rattus norvegicus [Loh 1982]
- not: diisopropyl fluorophosphate; phenylmethane sulfonylfluoride; Bos taurus [Loh 1985]
- Diazoacetylnorleucine methyl ester; Bos taurus [Loh 1986, Loh 1995]
- dithiodipyridine; Bos taurus [Loh 1985]
- leupeptin; Bos taurus, Rattus norvegicus [Loh 1985, Loh 1986, Loh 1995, Parish 1986, Loh 1982]
- PCMB; Rattus norvegicus [Loh 1982]
- pepstatin A; Bos taurus, Rattus norvegicus, Saccharomyces cerevisiae [Loh 1985, Loh 1986, Loh 1995, Parish 1986, Azaryan 1993, Loh 1982, Azaryan 1995, Loh 2004]

KM:
- 0.0019 mM for beta-Lipotropin (human substrate, cleavage at Lys37-Lys38); Bos taurus [Loh 1986]
- 0.0025 mM for beta-Lipotropin (human substrate, cleavage at Lys57-Arg58); Bos taurus [Loh 1986]

Localisation:
- chromaffin granule; Bos taurus [Azaryan 1995]
- extracellular (the enzyme is secreted); Bos taurus [Loh 2004]
- membrane; Bos taurus, Rattus norvegicus [Estivariz 1989, Loh 1982]
- membrane (a soluble and a membrane component of the enzyme); Rattus norvegicus, Bos taurus [Loh 1995]
- soluble; Rattus norvegicus [Loh 1982]
- soluble (a soluble and a membrane component of the enzyme); Rattus norvegicus, Bos taurus [Loh 1995]

Source tissue:
- adrenal medulla; Bos taurus [Azaryan 1995]
- adrenal medulla (chromaffin granules); Bos taurus [Loh 2004]
- hypophysis (anterior); Rattus norvegicus, Bos taurus [Loh 1995]
- hypophysis (intermediate); Bos taurus, Rattus norvegicus [Loh 1985, Loh 1986, Estivariz 1989, Loh 1995, Loh 1982]
- hypophysis (neural); Rattus norvegicus, Bos taurus [Loh 1995, Parish 1986, Azaryan 1995]
- pituitary gland (intermediate lobe, anterior lobe, and neural lobe secretory granules); Bos taurus [Loh 2004]

Post-translational modification:
- glycoprotein; Bos taurus, Saccharomyces cerevisiae [Loh 1985, Loh 1995, Parish 1986, Azaryan 1993, Azaryan 1995, Loh 1988, Loh 2004]

Subunits:
- SDS-PAGE; Bos taurus [Loh 1985, Parish 1986]
- immunogenic cross-reactive with anti-yapsin 1 antibodies due to high structural homology; Bos taurus [Loh 2004]
- x * 68000; Bos taurus [Loh 2004]
- x * 70000, SDS-PAGE; Bos taurus [Cawley 2016]
- x * 70000, bovine; Bos taurus [Loh 1985, Parish 1986, Azaryan 1995]

Molecular weight:
- 68000 Da (gel filtration); Saccharomyces cerevisiae [Azaryan 1993]
- 68000 Da (x * 68000); Bos taurus [Loh 2004]
- 70000 Da (bovine); Bos taurus [Azaryan 1995, Loh 1988]
- 70000 Da (chromaffin granule enzyme); Bos taurus [Loh 1988]
- 70000 Da (x * 70000, bovine); Bos taurus [Loh 1985, Parish 1986]

pH optimum:
- acidic pH optimum; Bos taurus [Azaryan 1995]
- 4-4.5; Bos taurus, Saccharomyces cerevisiae [Loh 1985, Azaryan 1993]
- 4-5; Bos taurus [Estivariz 1989, Loh 1988, Cawley 2016]
- 4-5.5; Bos taurus [Loh 2004]
- 4-5.5 (mouse pro-opiomelanocortin); Bos taurus [Loh 1995]
- 5 (crude enzyme extract); Rattus norvegicus [Loh 1982]

pH range:
- 3-6 (3: about 15% of activity maximum); Bos taurus [Estivariz 1989]
- 3-6 (3: about 60% of activity maximum); Bos taurus [Loh 1985]
- 3-6 (6: 10% of activity maximum); Bos taurus [Estivariz 1989]
- 3-6 (6: about 70% of activity maximum); Bos taurus [Loh 1985]

Temperature optimum:
- 37 °C (assay at); Bos taurus [Loh 1985, Estivariz 1989, Azaryan 1995]

pI:
- 3.5-4; Bos taurus [Loh 2004]

Storage:
- -20°C, pH 7.4, loss of activity 2-3 weeks after purification; Bos taurus [Loh 1985]
- -20°C, purified enzyme, 2-3 days stable; Bos taurus [Loh 2004]
- -20°C, stable for 2-3 days; Bos taurus [Loh 1995]

Cloning:
- a recombinant vaccinia virus vector is used to coexpress mouse prohormone convertase PC1 and PC2 in the constitutively secreting cell line BSC-40 and in the endocrine tissue-derived cell lines PC12 and AtT-20; Mus musculus [Benjannet 1991]

Purification:
- native enzyme from pituitary gland to homogeneity; Bos taurus [Loh 2004]
- overexpressing BJ 3501 strain; Saccharomyces cerevisiae [Azaryan 1993]

Enzyme: EC 3.4.23.17: Pro-opiomelanocortin converting enzyme.
Class: Hydrolases > Acting on peptide bonds (peptidases) > Aspartic endopeptidases
Synonyms: More, Pro-opiomelanocortin-converting enzyme, Proopiomelanocortin proteinase, Prohormone converting enzyme, Proteinase, proopiomelanocortin, PCE, EC 3.4.99.38, yapsin A, POMC converting enzyme
Protein:
- Bos taurus, Rattus norvegicus [Loh 1985, Loh 1986, Estivariz 1989, Loh 1995, Parish 1986, Loh 1982, Azaryan 1995, Loh 1988, Loh 2004, Cawley 2016]
- a recombinant vaccinia virus vector is used to coexpress mouse prohormone convertase PC1 and PC2 in the constitutively secreting cell line BSC-40 and in the endocrine tissue-derived cell lines PC12 and AtT-20; Mus musculus [Benjannet 1991]
- overexpressing BJ 3501 strain; Saccharomyces cerevisiae, Saccharomyces cerevisiae BJ 3501 [Azaryan 1993]
Names used:
- the enzyme belongs to the peptidase family A1; Bos taurus [Loh 2004]
- PCE; Bos taurus [Loh 2004]
- POMC converting enzyme; Bos taurus [Cawley 2016]
- yapsin A; Bos taurus [Loh 2004, Cawley 2016]

References:
[Loh 1985] Loh, Y.P.; Parish, D.C.; Tuteja, R. Purification and characterization of a paired basic residue-specific pro-opiomelanocortin converting enzyme from bovine pituitary intermediate lobe secretory vesicles (1985), J. Biol. Chem., 260, 7194-7205.
[Loh 1986] Loh, Y.P. Kinetic studies on the processing of human beta-lipotropin by bovine pituitary intermediate lobe pro-opiomelanocortin-converting enzyme (1986), J. Biol. Chem., 261, 11949-11955.
[Estivariz 1989] Estivariz, F.E.; Birch, N.P.; Loh, Y.P. Generation of Lys-gamma 3-melanotropin from pro-opiomelanocortin 1-77 by a bovine intermediate lobe secretory vesicle membrane-associated aspartic protease and purified pro-opiomelanocortin converting enzyme (1989), J. Biol. Chem., 264, 17796-17801.
[Loh 1995] Loh, Y.P.; Cawley, N.X. Processing enzymes of pepsin family: yeast aspartic protease 3 and pro-opiomelanocortin converting enzyme (1995), Methods Enzymol., 248, 136-146.
[Parish 1986] Parish, D.C.; Tuteja, R.; Altstein, M.; Gainer, H.; Loh, Y.P. Purification and characterization of a paired basic residue-specific prohormone-converting enzyme from bovine pituitary neural lobe secretory vesicles (1986), J. Biol. Chem., 261, 14392-14397.
[Azaryan 1993] Azaryan, A.V.; Wong, M.; Friedman, T.C.; Cawley, N.X.; Estivariz, F.E.; Chen, H-C.; Loh, Y.P. Purification and characterization of a paired basic residue-specific yeast aspartic protease encoded by the YAP3 gene. Similarity to the mammalian pro-opiomelanocortin-converting enzyme (1993), J. Biol. Chem., 268, 11968-11975.
[Benjannet 1991] Benjannet, S.; Rondeau, N.; Day, R.; Chretien, M.; Seidah, N.G. PC1 and PC2 are proprotein convertases capable of cleaving proopiomelanocortin at distinct pairs of basic residues (1991), Proc. Natl. Acad. Sci. USA, 88, 3564-3568.
[Loh 1982] Loh, Y.P.; Gainer, H. Characterization of pro-opiocortin-converting activity in purified secretory granules from rat pituitary neurointermediate lobe (1982), Proc. Natl. Acad. Sci. USA, 79, 108-112.
[Azaryan 1995] Azaryan, A.V.; Schiller, M.R.; Hook, V.Y.H. Chromaffin granule aspartic proteinase processes recombinant proopiomelanocortin (POMC) (1995), Biochem. Biophys. Res. Commun., 215, 937-944.
[Loh 1988] Loh, Y.P.; Birch, N.P.; Castro, M.G. Pro-opiomelanocortin and pro-vasopressin converting enzyme in pituitary secretory vesicles (1988), Biochimie, 70, 11-16.
[Loh 2004] Loh, Y.P.; Cawley, N.X. Yapsin A (2004), Handbook of Proteolytic Enzymes (Barrett, A. J. , Rawlings, N. D. , Woessner, J. F. , eds. )Academic Press, 1, 133-135.
[Cawley 2016] Cawley, N.; Li, Z.; Loh, Y. Biosynthesis, trafficking, and secretion of pro-opiomelanocortin-derived peptides (2016), J. Mol. Endocrinol., 56, T77-T97 .